A KEGG ortholog group

[Reactions catalysed]
Formate + NAD+ <=> H+ + CO2 + NADH (R00519)

[Pathways]
Glyoxylate and dicarboxylate metabolism (map00630)
Methane metabolism (map00680)
Metabolic pathways (map01100)
Microbial metabolism in diverse environments (map01120)
Carbon metabolism (map01200)

The ortholog described above: formate dehydrogenase iron-sulfur subunit
KEGG ortholog K00124
Symbol: fdoH, fdsB

[Genes in model organisms]
Escherichia coli K-12 MG1655: fdoH
Pseudomonas aeruginosa PAO1: fdnH

[Cross-references]
COG: COG0437

[References]
Abaibou H et al. Expression and characterization of the Escherichia coli fdo locus and a possible physiological role for aerobic formate dehydrogenase. J Bacteriol 177:7141-9 (1995) PMID:8522521
